Organism: Homo sapiens

Regulation collected from pathway and interaction resources:
1. Signalling regulators without a cited paper, each acts on [this gene product]: BCKDK [PhosphoPoint]
2. Signalling regulators without a cited paper, each inhibits [this gene product]: ETV4 [Wang]
3. AR (Androgen receptor) regulates transcription of [this gene product] [HTRIdb; PMID 20610535]
4. FOXP3 (Forkhead box protein P3) regulates transcription of [this gene product] [HTRIdb; PMID 20554955]
5. Small molecules without a cited paper, each acts on [this gene product]: 444795 [CancerDrugsDB]
6. Phosphorylation at Ser318 by BCKDK [PhosphoSite]
7. Binding partners, no direction known: BCKDHA [DIP, HINT, HPRD, IntAct, Lit-BM-17, SPIKE; PMID 10745006, 12902323, 15166214, 15576032, 16472748, 17329260, 33961781, 17145710]

Intercellular roles and location: intracellular

Target: BCKDHB
Identifier: P21953
Protein name: 2-oxoisovalerate dehydrogenase subunit beta, mitochondrial